MNXR178917: TRANS-RXNAVI-26524.ce.brachyexp.CPD0-1297_CPD0-1297

Reaction: PMF [side 1] + 2-deoxy-2-fluoro-beta-D-galactose [side 1] = PMF [side 2] + 2-deoxy-2-fluoro-beta-D-galactose [side 2]
Mass and charge balanced. Transport between compartments.
Compounds:
- PMF (MNXM01; mnx:PMF), H, charge 1, SMILES [H+]
- 2-deoxy-2-fluoro-beta-D-galactose (MNXM34992; chebi:49145), C6H11FO5, charge 0, SMILES OC[C@H]1O[C@@H](O)[C@H](F)[C@@H](O)[C@H]1O

The same reaction in each source database:
- ModelSEED rxn29631 (TRANS-RXNAVI-26524.ce.brachyexp.CPD0-1297_CPD0-1297): H+ [outside] + 2-deoxy-2-fluoro-beta-D-galactopyranosyl fluoride [outside] = H+ [inside] + 2-deoxy-2-fluoro-beta-D-galactopyranosyl fluoride [inside]
